Organism: Homo sapiens

Regulation collected from pathway and interaction resources:
1. SIRT4 (NAD-dependent protein lipoamidase sirtuin-4, mitochondrial) inhibits [this gene product] [SIGNOR; PMID 16959573]
2. Binding partners, no direction known: [this gene product] [HINT, HPRD; PMID 12054821, 12653548, 33421122]; TOM1L1 [HPRD, SPIKE; PMID 16169070]

Intercellular roles and location: intracellular

Target: GLUD2
Identifier: P49448
Protein name: Glutamate dehydrogenase 2, mitochondrial